Norlinolenic acid
KEGG compound C16344
Also called: (8Z,11Z,14Z)-Heptadecatrienoic acid; (8Z,11Z,14Z)-8,11,14-Heptadecatrienoic acid; 8Z,11Z,14Z-Heptadecatrienoic acid; (8Z,11Z,14Z)-Heptadeca-8,11,14-trienoic acid

Properties:
- Formula: C17H28O2
- Exact mass: 264.2089
- Mol weight: 264.40

Pathways:
- alpha-Linolenic acid metabolism (map00592)

Classification:
- Lipids > FA  Fatty acyls > FA01 Fatty Acids and Conjugates > FA0103 Unsaturated fatty acids > Polyunsaturated fatty acids

Cross-references:
- PubChem: 47205652
- ChEBI: 76235
- LIPIDMAPS: LMFA01030756
- NIKKAJI: J1.663.817J
